MNXR108243: R03551

Reaction: 3-O-methylgallate + H2O = 3,4,5-trihydroxybenzoate + methanol
Mass and charge balanced.

The same reaction in each source database:
- KEGG R03551: Gallate + Methanol <=> 3-O-Methylgallate + H2O
- ModelSEED rxn02534 (R03551): Methanol + Gallate = H2O + 3-O-Methylgallate
